Water Pollutants, Chemical
Chelon auratus, Comparative Toxicogenomics Database, MeSH D014874

Water Pollutants, Chemical affects the activity of protein:
- CAT, GSR (PMID 19916048)

Water Pollutants, Chemical results in increased activity of protein:
- CAT (PMID 18355877)
